MNXR186389: reaction in the MetaNetX namespace

Reaction: H(+) + O2 + hispidin + NADPH = NADP(+) + 3-hydroxyhispidin + H2O
Mass and charge balanced.
Compounds:
- H(+) (MNXM1; mnx:PROTON), H, charge 1, SMILES [H+]
- O2 (MNXM735438; chebi:15379), O2, charge 0, SMILES O=O
- hispidin (MNXM738258; chebi:190288), C13H9O5, charge -1, SMILES O=C1C=C([O-])C=C(/C=C/C2=CC(O)=C(O)C=C2)O1
- NADPH (MNXM738702; chebi:57783), C21H26N7O17P3, charge -4, SMILES NC(=O)C1=CN([C@@H]2O[C@H](COP(=O)([O-])OP(=O)([O-])OC[C@H]3O[C@@H](N4C=NC5=C4N=CN=C5N)[C@H](OP(=O)([O-])[O-])[C@@H]3O)[C@@H](O)[C@H]2O)C=CC1
- NADP(+) (MNXM5; chebi:58349), C21H25N7O17P3, charge -3, SMILES NC(=O)C1=CC=C[N+]([C@@H]2O[C@H](COP(=O)([O-])OP(=O)([O-])OC[C@H]3O[C@@H](N4C=NC5=C4N=CN=C5N)[C@H](OP(=O)([O-])[O-])[C@@H]3O)[C@@H](O)[C@H]2O)=C1
- 3-hydroxyhispidin (MNXM818692; chebi:190289), C13H9O6, charge -1, SMILES O=C1OC(/C=C/C2=CC(O)=C(O)C=C2)=CC([O-])=C1O
- H2O (WATER; mnx:WATER), H2O, charge 0, SMILES [H]O[H]
EC numbers: 1.14.13

The same reaction in each source database:
- MetaCyc RXN-19085: hispidin + dioxygen + NADPH + H+ => 3-hydroxyhispidin + H2O + NADP+
- Rhea 71119: hispidin + NADPH + O2 + H(+) = 3-hydroxyhispidin + NADP(+) + H2O
- ModelSEED rxn45603: NADPH + O2 + 2-[2-(3,4-dihydroxyphenyl)ethenyl]-6-hydroxy-pyran-4-one = H2O + NADP + (E)-6-(3,4-dihydroxystyryl)-3,4-dihydroxy-2H-pyran-2-one
